Trem3: innate immunity interactions
Curated in InnateDB. Organism: Mus musculus.

- Trem3 interacts with Irf8 (physical association; Trem3 dna). chromatin immunoprecipitation array, macrophage, ascites, PMID 21731497